# Glucose-dependent insulinotropic receptor (gene GPR119, UniProt Q7TQP3, HMDBP13912); also called G-protein coupled receptor 119

Organism: Mus musculus
Specific function: Receptor for the endogenous fatty-acid ethanolamide oleoylethanolamide (OEA) and lysophosphatidylcholine (LPC). Functions as a glucose-dependent insulinotropic receptor. The activity of this receptor is mediated by G proteins which activate adenylate cyclase. Seems to act through a G(s) mediated pathway.
Domains: 7tm_1 (PF00001)

## Associated metabolites
Lysophosphatidylcholine

## Pathways
cAMP signaling pathway (map04024); Insulin secretion (map04911)

## Gene Ontology
Biological process: regulation of metabolic process; adenylate cyclase-activating G-protein coupled receptor signaling pathway; insulin secretion
Cellular component: cytoplasm; receptor complex; plasma membrane; integral to membrane
Molecular function: phosphatidylcholine binding; G protein-coupled receptor activity

## References
PMID 15489334, PMID 14623098, PMID 19468303, PMID 17070774, PMID 15607732, PMID 17289847